N-acetyl-D-galactosamine degradation (MetaCyc pathway; reactions matched in BKMS-react)

- N-acetylglucosamine kinase (EC 2.7.1.59) [Homo sapiens NAGK; Mus musculus Nagk; Saccharomyces cerevisiae S288C NGK1; Escherichia coli K-12 nagK];  (EC 2.7.1); no enzyme assigned: ATP + N-acetyl-D-galactosamine = ADP + N-acetyl-D-galactosamine 6-phosphate
   note: natural substrates
   ids: MetaCyc RXN-13547; SABIO-RK 14366; BRENDA BS437150
- N-acetylglucosamine-6-phosphate deacetylase (EC 3.5.1.25) [Homo sapiens AMDHD2; Mus musculus Amdhd2; Escherichia coli K-12 nagA; Bacillus subtilis subsp. subtilis str. 168 nagA]: N-acetyl-D-galactosamine 6-phosphate + H2O = D-galactosamine 6-phosphate + acetate
   note: natural substrates
   ids: KEGG R05168; MetaCyc 3.5.1.80-RXN; BRENDA BS392700
-  (EC 3.5.99): D-Galactosamine 6-phosphate + H2O <=> D-Tagatose 6-phosphate + Ammonia
   note: D-galactosamine 6-phosphate deaminase/isomerase; natural substrates
   ids: KEGG R08365; MetaCyc RXN-13548
- 6-phosphofructokinase (EC 2.7.1.11) [Homo sapiens PFKL, PFKM, PFKP; Mus musculus Pfkl, Pfkm, Pfkp; Saccharomyces cerevisiae S288C PFK1, PFK2; Escherichia coli K-12 pfkA, pfkB; Arabidopsis thaliana PFK1, PFK2, PFK3, PFK4, PFK5, PFK6, PFK7; Bacillus subtilis subsp. subtilis str. 168 pfkA]; tagatose-6-phosphate kinase (EC 2.7.1.144); 1-phosphofructokinase (EC 2.7.1.56) [Escherichia coli K-12 fruK; Bacillus subtilis subsp. subtilis str. 168 fruK]: ATP + D-tagatose 6-phosphate = ADP + D-tagatose 1,6-bisphosphate
   note: natural substrates
   ids: KEGG R03236; MetaCyc TAGAKIN-RXN; SABIO-RK 3059; BRENDA BR47754
- fructose-bisphosphate aldolase (EC 4.1.2.13) [Homo sapiens ALDOA, ALDOB, ALDOC; Mus musculus Aldoa, Aldob, Aldoc; Saccharomyces cerevisiae S288C FBA1; Escherichia coli K-12 fbaB, fbaA; Arabidopsis thaliana FBA4, FBA5, FBA6, FBA7, FBA8, FBA1, FBA2, FBA3; Bacillus subtilis subsp. subtilis str. 168 fbaA]; tagatose-bisphosphate aldolase (EC 4.1.2.40) [Escherichia coli K-12 gatY, kbaY]: D-tagatose 1,6-bisphosphate = glycerone phosphate + D-glyceraldehyde 3-phosphate
   note: natural substrates
   ids: KEGG R01069; MetaCyc TAGAALDOL-RXN; SABIO-RK 1339; BRENDA BR372
Gene names in square brackets are Swiss-Prot proteins with that EC number.